# Basal TF;TF Binding: TF co-factor binding;TF Gene;TF PPI
Organism: Homo sapiens
Source: Lambert2018, tfcat annot

Members (7):
- 2, CDK9, EWSR1, GTF2B, GTF2H2C, TAF12, TCEA2